Organism: Homo sapiens

Regulation collected from pathway and interaction resources:
BIRC6+RPS27A complex activates [this gene product] [SIGNOR; PMID 34199813]
BIRC6+UBA52 complex activates [this gene product] [SIGNOR; PMID 34199813]
BIRC6+UBB complex activates [this gene product] [SIGNOR; PMID 34199813]
BIRC6+UBC complex activates [this gene product] [SIGNOR; PMID 34199813]
RPS27A+UBE2A complex activates [this gene product] [SIGNOR; PMID 34199813]
RPS27A+UBE2B complex activates [this gene product] [SIGNOR; PMID 34199813]
RPS27A+UBE2C complex activates [this gene product] [SIGNOR; PMID 34199813]
RPS27A+UBE2D1 complex activates [this gene product] [SIGNOR; PMID 34199813]
RPS27A+UBE2D2 complex activates [this gene product] [SIGNOR; PMID 34199813]
RPS27A+UBE2D3 complex activates [this gene product] [SIGNOR; PMID 34199813]
RPS27A+UBE2D4 complex activates [this gene product] [SIGNOR; PMID 34199813]
RPS27A+UBE2E1 complex activates [this gene product] [SIGNOR; PMID 34199813]
RPS27A+UBE2E2 complex activates [this gene product] [SIGNOR; PMID 34199813]
RPS27A+UBE2E3 complex activates [this gene product] [SIGNOR; PMID 34199813]
RPS27A+UBE2G1 complex activates [this gene product] [SIGNOR; PMID 34199813]
RPS27A+UBE2G2 complex activates [this gene product] [SIGNOR; PMID 34199813]
RPS27A+UBE2H complex activates [this gene product] [SIGNOR; PMID 34199813]
RPS27A+UBE2I complex activates [this gene product] [SIGNOR; PMID 34199813]
RPS27A+UBE2J1 complex activates [this gene product] [SIGNOR; PMID 34199813]
RPS27A+UBE2J2 complex activates [this gene product] [SIGNOR; PMID 34199813]
RPS27A+UBE2K complex activates [this gene product] [SIGNOR; PMID 34199813]
RPS27A+UBE2L3 complex activates [this gene product] [SIGNOR; PMID 34199813]
RPS27A+UBE2L5 complex activates [this gene product] [SIGNOR; PMID 34199813]
RPS27A+UBE2L6 complex activates [this gene product] [SIGNOR; PMID 34199813]
RPS27A+UBE2M complex activates [this gene product] [SIGNOR; PMID 34199813]
RPS27A+UBE2N complex activates [this gene product] [SIGNOR; PMID 34199813]
RPS27A+UBE2NL complex activates [this gene product] [SIGNOR; PMID 34199813]
RPS27A+UBE2Q1 complex activates [this gene product] [SIGNOR; PMID 34199813]
RPS27A+UBE2Q2 complex activates [this gene product] [SIGNOR; PMID 34199813]
RPS27A+UBE2R2 complex activates [this gene product] [SIGNOR; PMID 34199813]
RPS27A+UBE2S complex activates [this gene product] [SIGNOR; PMID 34199813]
RPS27A+UBE2T complex activates [this gene product] [SIGNOR; PMID 34199813]
RPS27A+UBE2U complex activates [this gene product] [SIGNOR; PMID 34199813]
RPS27A+UBE2V1 complex activates [this gene product] [SIGNOR; PMID 34199813]
RPS27A+UBE2V2 complex activates [this gene product] [SIGNOR; PMID 34199813]
RPS27A+UBE2W complex activates [this gene product] [SIGNOR; PMID 34199813]
RPS27A+UBE2Z complex activates [this gene product] [SIGNOR; PMID 34199813]
UBA52+UBE2A complex activates [this gene product] [SIGNOR; PMID 34199813]
UBA52+UBE2B complex activates [this gene product] [SIGNOR; PMID 34199813]
UBA52+UBE2C complex activates [this gene product] [SIGNOR; PMID 34199813]
UBA52+UBE2D1 complex activates [this gene product] [SIGNOR; PMID 34199813]
UBA52+UBE2D2 complex activates [this gene product] [SIGNOR; PMID 34199813]
UBA52+UBE2D3 complex activates [this gene product] [SIGNOR; PMID 34199813]
UBA52+UBE2D4 complex activates [this gene product] [SIGNOR; PMID 34199813]
UBA52+UBE2E1 complex activates [this gene product] [SIGNOR; PMID 34199813]
UBA52+UBE2E2 complex activates [this gene product] [SIGNOR; PMID 34199813]
UBA52+UBE2E3 complex activates [this gene product] [SIGNOR; PMID 34199813]
UBA52+UBE2G1 complex activates [this gene product] [SIGNOR; PMID 34199813]
UBA52+UBE2G2 complex activates [this gene product] [SIGNOR; PMID 34199813]
UBA52+UBE2H complex activates [this gene product] [SIGNOR; PMID 34199813]
UBA52+UBE2I complex activates [this gene product] [SIGNOR; PMID 34199813]
UBA52+UBE2J1 complex activates [this gene product] [SIGNOR; PMID 34199813]
UBA52+UBE2J2 complex activates [this gene product] [SIGNOR; PMID 34199813]
UBA52+UBE2K complex activates [this gene product] [SIGNOR; PMID 34199813]
UBA52+UBE2L3 complex activates [this gene product] [SIGNOR; PMID 34199813]
UBA52+UBE2L5 complex activates [this gene product] [SIGNOR; PMID 34199813]
UBA52+UBE2L6 complex activates [this gene product] [SIGNOR; PMID 34199813]
UBA52+UBE2M complex activates [this gene product] [SIGNOR; PMID 34199813]
UBA52+UBE2N complex activates [this gene product] [SIGNOR; PMID 34199813]
UBA52+UBE2NL complex activates [this gene product] [SIGNOR; PMID 34199813]
UBA52+UBE2Q1 complex activates [this gene product] [SIGNOR; PMID 34199813]
UBA52+UBE2Q2 complex activates [this gene product] [SIGNOR; PMID 34199813]
UBA52+UBE2R2 complex activates [this gene product] [SIGNOR; PMID 34199813]
UBA52+UBE2S complex activates [this gene product] [SIGNOR; PMID 34199813]
UBA52+UBE2T complex activates [this gene product] [SIGNOR; PMID 34199813]
UBA52+UBE2U complex activates [this gene product] [SIGNOR; PMID 34199813]
UBA52+UBE2V1 complex activates [this gene product] [SIGNOR; PMID 34199813]
UBA52+UBE2V2 complex activates [this gene product] [SIGNOR; PMID 34199813]
UBA52+UBE2W complex activates [this gene product] [SIGNOR; PMID 34199813]
UBA52+UBE2Z complex activates [this gene product] [SIGNOR; PMID 34199813]
UBB+UBE2A complex activates [this gene product] [SIGNOR; PMID 34199813]
UBB+UBE2B complex activates [this gene product] [SIGNOR; PMID 34199813]
UBB+UBE2C complex activates [this gene product] [SIGNOR; PMID 34199813]
UBB+UBE2D1 complex activates [this gene product] [SIGNOR; PMID 34199813]
UBB+UBE2D2 complex activates [this gene product] [SIGNOR; PMID 34199813]
UBB+UBE2D3 complex activates [this gene product] [SIGNOR; PMID 34199813]
UBB+UBE2D4 complex activates [this gene product] [SIGNOR; PMID 34199813]
UBB+UBE2E1 complex activates [this gene product] [SIGNOR; PMID 34199813]
UBB+UBE2E2 complex activates [this gene product] [SIGNOR; PMID 34199813]
UBB+UBE2E3 complex activates [this gene product] [SIGNOR; PMID 34199813]
UBB+UBE2G1 complex activates [this gene product] [SIGNOR; PMID 34199813]
UBB+UBE2G2 complex activates [this gene product] [SIGNOR; PMID 34199813]
UBB+UBE2H complex activates [this gene product] [SIGNOR; PMID 34199813]
UBB+UBE2I complex activates [this gene product] [SIGNOR; PMID 34199813]
UBB+UBE2J1 complex activates [this gene product] [SIGNOR; PMID 34199813]
UBB+UBE2J2 complex activates [this gene product] [SIGNOR; PMID 34199813]
UBB+UBE2K complex activates [this gene product] [SIGNOR; PMID 34199813]
UBB+UBE2L3 complex activates [this gene product] [SIGNOR; PMID 34199813]
UBB+UBE2L5 complex activates [this gene product] [SIGNOR; PMID 34199813]
UBB+UBE2L6 complex activates [this gene product] [SIGNOR; PMID 34199813]
UBB+UBE2M complex activates [this gene product] [SIGNOR; PMID 34199813]
UBB+UBE2N complex activates [this gene product] [SIGNOR; PMID 34199813]
UBB+UBE2NL complex activates [this gene product] [SIGNOR; PMID 34199813]
UBB+UBE2Q1 complex activates [this gene product] [SIGNOR; PMID 34199813]
UBB+UBE2Q2 complex activates [this gene product] [SIGNOR; PMID 34199813]
UBB+UBE2R2 complex activates [this gene product] [SIGNOR; PMID 34199813]
UBB+UBE2S complex activates [this gene product] [SIGNOR; PMID 34199813]
UBB+UBE2T complex activates [this gene product] [SIGNOR; PMID 34199813]
UBB+UBE2U complex activates [this gene product] [SIGNOR; PMID 34199813]
UBB+UBE2V1 complex activates [this gene product] [SIGNOR; PMID 34199813]
UBB+UBE2V2 complex activates [this gene product] [SIGNOR; PMID 34199813]
UBB+UBE2W complex activates [this gene product] [SIGNOR; PMID 34199813]
UBB+UBE2Z complex activates [this gene product] [SIGNOR; PMID 34199813]
UBC+UBE2A complex activates [this gene product] [SIGNOR; PMID 34199813]
UBC+UBE2B complex activates [this gene product] [SIGNOR; PMID 34199813]
UBC+UBE2C complex activates [this gene product] [SIGNOR; PMID 34199813]
UBC+UBE2D1 complex activates [this gene product] [SIGNOR; PMID 34199813]
UBC+UBE2D2 complex activates [this gene product] [SIGNOR; PMID 34199813]
UBC+UBE2D3 complex activates [this gene product] [SIGNOR; PMID 34199813]
UBC+UBE2D4 complex activates [this gene product] [SIGNOR; PMID 34199813]
UBC+UBE2E1 complex activates [this gene product] [SIGNOR; PMID 34199813]
UBC+UBE2E2 complex activates [this gene product] [SIGNOR; PMID 34199813]
UBC+UBE2E3 complex activates [this gene product] [SIGNOR; PMID 34199813]
UBC+UBE2G1 complex activates [this gene product] [SIGNOR; PMID 34199813]
UBC+UBE2G2 complex activates [this gene product] [SIGNOR; PMID 34199813]
UBC+UBE2H complex activates [this gene product] [SIGNOR; PMID 34199813]
UBC+UBE2I complex activates [this gene product] [SIGNOR; PMID 34199813]
UBC+UBE2J1 complex activates [this gene product] [SIGNOR; PMID 34199813]
UBC+UBE2J2 complex activates [this gene product] [SIGNOR; PMID 34199813]
UBC+UBE2K complex activates [this gene product] [SIGNOR; PMID 34199813]
UBC+UBE2L3 complex activates [this gene product] [SIGNOR; PMID 34199813]
UBC+UBE2L5 complex activates [this gene product] [SIGNOR; PMID 34199813]
UBC+UBE2L6 complex activates [this gene product] [SIGNOR; PMID 34199813]
UBC+UBE2M complex activates [this gene product] [SIGNOR; PMID 34199813]
UBC+UBE2N complex activates [this gene product] [SIGNOR; PMID 34199813]
UBC+UBE2NL complex activates [this gene product] [SIGNOR; PMID 34199813]
UBC+UBE2Q1 complex activates [this gene product] [SIGNOR; PMID 34199813]
UBC+UBE2Q2 complex activates [this gene product] [SIGNOR; PMID 34199813]
UBC+UBE2R2 complex activates [this gene product] [SIGNOR; PMID 34199813]
UBC+UBE2S complex activates [this gene product] [SIGNOR; PMID 34199813]
UBC+UBE2T complex activates [this gene product] [SIGNOR; PMID 34199813]
UBC+UBE2U complex activates [this gene product] [SIGNOR; PMID 34199813]
UBC+UBE2V1 complex activates [this gene product] [SIGNOR; PMID 34199813]
UBC+UBE2V2 complex activates [this gene product] [SIGNOR; PMID 34199813]
UBC+UBE2W complex activates [this gene product] [SIGNOR; PMID 34199813]
UBC+UBE2Z complex activates [this gene product] [SIGNOR; PMID 34199813]
AR (Androgen receptor) regulates transcription of [this gene product] [HTRIdb; PMID 20610535]
FOXP3 (Forkhead box protein P3) regulates transcription of [this gene product] [HTRIdb; PMID 20554955]
STAT3 (Signal transducer and activator of transcription 3) induces transcription of [this gene product] [TFactS; PMID 16293640]
hsa-miR-373-3p targets the mRNA of [this gene product] [miRecords; PMID 15685193]

Intercellular roles and location: cell surface, intracellular, plasma membrane transmembrane, transmembrane, transmembrane predicted

Target: RNF149
Identifier: Q8NC42
Protein name: E3 ubiquitin-protein ligase RNF149